A drug

Properties:
  Formula: C19H28O2
  Exact mass: 288.2089
  Mol weight: 288.42

Efficacy:
  Androgen receptor antagonist

Targets:
  NR3C4 (AR)

Class:
  Antineoplastic
  DG01591  Androgen receptor antagonist
  DG01623  Steroid-type antiandrogen

This drug is Benorterone (USAN/INN).
KEGG drug D03079

Classification:
  Drug groups > Antineoplastic > DG01591  Androgen receptor antagonist > DG01623  Steroid-type antiandrogen
  Target-based classification of drugs > Nuclear receptors > Estrogen like receptors > 3-Ketosteroid receptor > NR3C4 (AR)

Cross-references:
  CAS: 3570-10-3
  PubChem: 17397234
  LigandBox: D03079
  NIKKAJI: J8.160D
